MTMR4: pathway-derived functional interactions
Reactome functional interaction network. Organism: Homo sapiens.

MTMR4 is functionally linked, without direction, to [same complex, shared input] SMAD2, SMAD3.